Pathway: ubiquinone biosynthesis
Organism: Thiobacillus denitrificans (strain ATCC 25259 / T1)

Class: Cofactor biosynthesis

Member: 3-demethoxyubiquinol 3-hydroxylase, gene coq7 (Tbd_2163), UniProt Q3SGX7, EC 1.14.99.60
  a 5-methoxy-2-methyl-3-(all-trans-polyprenyl)benzene-1,4-diol + AH2 + O2 = a 3-demethylubiquinol + A + H2O [RHEA:50908]
  Cofactors: Fe cation
  Location: Cell membrane; Peripheral membrane protein
  Evidence for the pathway: by sequence model
Member: 4-hydroxybenzoate octaprenyltransferase, gene ubiA (Tbd_0463), UniProt Q3SLJ4, EC 2.5.1.39
  all-trans-octaprenyl diphosphate + 4-hydroxybenzoate = 4-hydroxy-3-(all-trans-octaprenyl)benzoate + diphosphate [RHEA:27782]
  Cofactors: Mg(2+)
  Location: Cell inner membrane; Multi-pass membrane protein
  Function: Catalyzes the prenylation of para-hydroxybenzoate (PHB) with an all-trans polyprenyl group. Mediates the second step in the final reaction sequence of ubiquinone-8 (UQ-8) biosynthesis, which is the condensation of the polyisoprenoid side chain with PHB, generating the first membrane-bound Q intermediate 3-octaprenyl-4-hydroxybenzoate.
  Evidence for the pathway: by sequence model
Member: Probable chorismate pyruvate-lyase, gene ubiC (Tbd_0464), UniProt Q3SLJ3, EC 4.1.3.40
  chorismate = 4-hydroxybenzoate + pyruvate [RHEA:16505]
  Location: Cytoplasm
  Evidence for the pathway: by sequence model
Member: 3-octaprenyl-4-hydroxybenzoate carboxy-lyase, gene ubiD (Tbd_0104), UniProt Q3SMI8, EC 4.1.1.98
  a 4-hydroxy-3-(all-trans-polyprenyl)benzoate + H(+) = a 2-(all-trans-polyprenyl)phenol + CO2 [RHEA:41680]
  Cofactors: prenylated FMN, Mn(2+)
  Location: Cell membrane; Peripheral membrane protein
  Function: Catalyzes the decarboxylation of 3-octaprenyl-4-hydroxy benzoate to 2-octaprenylphenol, an intermediate step in ubiquinone biosynthesis.
  Evidence for the pathway: by sequence model
Member: Ubiquinone/menaquinone biosynthesis C-methyltransferase UbiE, gene ubiE (Tbd_0215), UniProt Q3SM81, EC 2.1.1.163, 2.1.1.201
  a 2-demethylmenaquinol + S-adenosyl-L-methionine = a menaquinol + S-adenosyl-L-homocysteine + H(+) [RHEA:42640]
  a 2-methoxy-6-(all-trans-polyprenyl)benzene-1,4-diol + S-adenosyl-L-methionine = a 5-methoxy-2-methyl-3-(all-trans-polyprenyl)benzene-1,4-diol + S-adenosyl-L-homocysteine + H(+) [RHEA:28286]
  Function: Methyltransferase required for the conversion of demethylmenaquinol (DMKH2) to menaquinol (MKH2) and the conversion of 2-polyprenyl-6-methoxy-1,4-benzoquinol (DDMQH2) to 2-polyprenyl-3-methyl-6-methoxy-1,4-benzoquinol (DMQH2).
  Evidence for the pathway: by sequence model
Member: Ubiquinone biosynthesis O-methyltransferase, gene ubiG (Tbd_0946), UniProt Q3SK91, EC 2.1.1.222, 2.1.1.64
  a 3-demethylubiquinol + S-adenosyl-L-methionine = a ubiquinol + S-adenosyl-L-homocysteine + H(+) [RHEA:44380]
  a 3-(all-trans-polyprenyl)benzene-1,2-diol + S-adenosyl-L-methionine = a 2-methoxy-6-(all-trans-polyprenyl)phenol + S-adenosyl-L-homocysteine + H(+) [RHEA:31411]
  Function: O-methyltransferase that catalyzes the 2 O-methylation steps in the ubiquinone biosynthetic pathway.
  Evidence for the pathway: by sequence model
